Drug: Tanespimycin (USAN)
KEGG drug D06650

## Properties
Formula: C31H43N3O8
Exact mass: 585.3050
Mol weight: 585.69

## Efficacy
Antineoplastic, Hsp 90 inhibitor

## Targets
HSP90

## Pathways of the targets
PI3K-Akt signaling pathway (hsa04151)
Estrogen signaling pathway (hsa04915)

## Classification
Target-based classification of drugs > Not elsewhere classified > Genetic information processing > Chaperone and folding catalyst > HSP90

## Comment
Geldanamycin derivative
Treatment of solid and hematological tumors

## Cross-references
CAS: 75747-14-7
PubChem: 47208301
ChEBI: 64153
LigandBox: D06650
NIKKAJI: J588.201J
